MNXR103252: Photosystem II

Reaction: 4 PMF (MNXM01) [side 1] + 2 Plastoquinol (MNXM145595) [side 1] + O2 (MNXM735438) [side 1] = 4 PMF (MNXM01) [side 2] + 2 Plastoquinone (MNXM145596) [side 1] + 4 hnu (MNXM517) [side 2] + 2 H2O (WATER) [side 1]
Not balanced or not checked. Transport between compartments.

The same reaction in each source database:
- BiGG PSII (Photosystem II): 2 H+ [u] + Plastoquinol [u] + 0.5 O2 O2 [u] = 2 H+ [cytosol] + Plastoquinone [u] + H2O H2O [u] + 2 Light [cytosol]
- BiGG PSII_u (Photosystem II): 4 H+ [u] + 2 Plastoquinol [u] + O2 O2 [u] = 2 Plastoquinone [u] + 2 H2O H2O [u] + 4 H+ [chloroplast] + 4 Light [chloroplast]
